Curated chemical-gene interactions, Comparative Toxicogenomics Database
Organism: Homo sapiens

The compound binds to protein:
- ARG1 (PMID 21728378)

Compound: 2-amino-6-borono-2-methylhexanoic acid (MeSH C561591)
